Pathway figure: Pharmacoepigenomics informatics pipeline defines a pathway of novel and known warfarin pharmacogenomics variants
Paper: The pharmacoepigenomics informatics pipeline defines a pathway of novel and known warfarin pharmacogenomics variants. Ari Allyn-Feuer, et al. Pharmacogenomics. 2018 Apr;19(5):413-434. PMC6021929, Figure 2.
Possible Homo sapiens genes, matched automatically to the figure's text: GRIA4, DLG4, EMCN, MAPK3, MAPK1, PDE3A, SRR, GRIA3, GRIA2, NSF, RASGRF2, RGS2, SBSN, TNIK, FSCN1, GRIA1, VCAN

Caption: The same lithium pathway discovered by both manual and pharmacoepigenomics informatics pipeline (PIP) experiments. The ten genes discovered by both experiments (ANK3, ARNTL, CACNG2, CACNA1C, CDKN1A, CREB1, GRIA2, GSK3B, NR1D1, SLC1A2) are in red; two genes (HTR1A, TNIK) discovered by the PIP experiment only are in purple. The PIP discovers 78 candidate variants including 61 not discovered in the original lithium experiment. Gene classes and relationship types are designated with line types and gene glyphs as shown in the legend and described in the IPA® documentation [].IPA®: Ingenuity®Pathway Analysis.
